NOP56
Organism: Homo sapiens
Identifier: O00567
Protein name: Nucleolar protein 56

Regulation collected from pathway and interaction resources:
- BMPR2 (Bone morphogenetic protein receptor type-2) acts on NOP56 [HPRD, PhosphoPoint; PMID 15188402]
- MYC (Myc proto-oncogene protein) induces transcription of NOP56 [ARACNe-GTEx, ENCODE-proximal, TFactS, DoRothEA confidence A; PMID 11983916]

Intercellular roles and location: intracellular